A biochemical reaction

[Equation]
Succinyl-CoA + Acetoacetate <=> Succinate + Acetoacetyl-CoA

[Compounds]
- Succinate (C00042, C4H6O4)
- Succinyl-CoA (C00091, C25H40N7O19P3S)
- Acetoacetate (C00164, C4H6O3)
- Acetoacetyl-CoA (C00332, C25H40N7O18P3S)

[Substrate-product pairs]
- Succinate / Succinyl-CoA (RC00014)
- Acetoacetate / Acetoacetyl-CoA (RC00014)

[Pathways]
- Valine, leucine and isoleucine degradation (map00280)
- Butanoate metabolism (map00650)
- Metabolic pathways (map01100)

Name of this reaction: succinyl-CoA:acetoacetate CoA-transferase
KEGG reaction R00410

[Enzymes]
- 3-oxoacid CoA-transferase (EC 2.8.3.5)

[Orthologs]
- 3-oxoacid CoA-transferase (OXCT, K01027): human OXCT1, OXCT2
- 3-oxoacid CoA-transferase subunit A (scoA, K01028)
- 3-oxoacid CoA-transferase subunit B (scoB, K01029)

[Cross-references]
- RHEA: 25483
